Organism: Homo sapiens
Source: Lambert2018, flag

Members (315):
1. AFF1, AFF3, AFF4, AHCTF1, AIRE, AKNA, ANKZF1, ARID1B, ARID3B, ARID3C, ARID4B, ARRB1, ARRB2, ASCL4, BANP, BAZ2A, BCL3, BCLAF1, BDP1, BNC1, BRCA1, BRD4, BRF1, CAMTA2, CAPN15, CARF, CBFB, CBX2, CERS2, CERS5, CGGBP1, CHAMP1, CHCHD3, CHD2, CPSF4, CPXCR1, CREBL2, CREBRF, CREM, CRTC2, CSDE1, CTBP1, DACH2, DNAJC1, DNAJC2, DNAJC21, DNTTIP1, DOT1L, DPF1, DZIP1
2. E2F5, E4F1, EBF2, EBF3, EBF4, ENO1, ETV3L, FANCD2, FARSB, FEZF1, FOXB2, FOXD4, FOXD4L3, FOXD4L6, FOXI3, FOXJ1, FOXP4, FUBP3, GABPB1, GABPB2, GLYR1, GTF2IRD1, GTF2IRD2B, GTF3A, GTF3C1, H1-5, H1-8, HBP1, HES3, HES4, HHEX, HIVEP1, HIVEP2, HLX, HMG20A, HMG20B, HMGXB4, HOXA13, ID1, ID3, ID4, IKZF4, IKZF5, JARID2, KAT7, KCMF1, KCNIP3, KDM5A, KDM5D, KIN
3. KMT2B, L3MBTL1, LCOR, LMO2, MAPK1, MBD2, MBNL1, MECOM, MIER2, MKX, MSANTD3, MTA3, MTF2, MXD1, MXD3, MYCL, MYEF2, MYT1, NAIF1, NANOGP8, NCOR1, NEUROD6, NEUROG3, NFE2L1, NFE2L3, NFRKB, NKRF, NONO, NOTCH1, NR1H2, NR4A2, NRIP1, NSD2, PARP1, PAXIP1, PBX4, PGBD1, PHF20, PHF21A, PHF5A, PHTF1, PIAS1, PLAGL1, POGK, POLR2A, PRAP1, PROX2, PRR12, RAD21, RAG1
4. RBCK1, REXO4, RHOXF2B, RNF113A, RPL7, RREB1, SAFB2, SALL1, SANBR, SART1, SATB1, SCMH1, SCOC, SCX, SETDB1, SFPQ, SIM1, SIM2, SIN3A, SIRT6, SIX5, SKOR2, SMAD6, SMAD9, SMARCA4, SMARCC1, SMC3, SNAPC5, SON, SP100, SP110, SP140L, SP6, ST18, TADA2B, TAF1A, TAF2, TAF8, TAF9, TAL2, TARDBP, TBPL1, TCF23, TERF2IP, TESMIN, TFAP2D, TFDP3, THAP9, TLX1, TMF1
5. TOX4, TRIM24, TRPS1, TSC22D4, TTF1, TULP4, TUT4, TWIST2, UBTF, VGLL3, WNT5A, XBP1, YBX3, ZBED4, ZBTB16, ZBTB3, ZBTB34, ZBTB4, ZC3H12A, ZC3H13, ZFP2, ZFP82, ZFP92, ZFTA, ZGLP1, ZIM2, ZKSCAN1, ZKSCAN4, ZMAT4, ZNF10, ZNF101, ZNF107, ZNF114, ZNF117, ZNF133, ZNF184, ZNF19, ZNF197, ZNF2, ZNF200, ZNF213, ZNF222, ZNF224, ZNF225, ZNF248, ZNF253, ZNF26, ZNF28, ZNF283, ZNF285
6. ZNF300, ZNF311, ZNF318, ZNF326, ZNF333, ZNF346, ZNF35, ZNF354B, ZNF37A, ZNF383, ZNF416, ZNF428, ZNF431, ZNF433, ZNF439, ZNF440, ZNF484, ZNF485, ZNF492, ZNF502, ZNF527, ZNF529, ZNF541, ZNF558, ZNF573, ZNF585A, ZNF585B, ZNF605, ZNF611, ZNF614, ZNF619, ZNF620, ZNF627, ZNF628, ZNF649, ZNF658, ZNF674, ZNF679, ZNF680, ZNF682, ZNF69, ZNF692, ZNF705B, ZNF74, ZNF749, ZNF761, ZNF77, ZNF776, ZNF780A, ZNF783
7. ZNF785, ZNF786, ZNF789, ZNF792, ZNF80, ZNF804A, ZNF804B, ZNF823, ZNF835, ZNF879, ZNF880, ZNF93, ZNFX1, ZSCAN20, ZUP1

Category: tf disagree